Automatic matches of the figure's words to Homo sapiens gene names (unchecked): MTOR, ATF4, SMAD2, EIF2A, TG, TLR4
Automatic matches of the figure's words to Mus musculus gene names (unchecked): Mtor, Scd1, Atf4, Smad2, Eif2a, Tg, Tlr4

Caption: Schematic illustration of mechanism of emodin on improving NAFLD. Emodin mainly reduced fat production and increased β-oxidation of fatty acids by inhibiting the oxidative stress of the endoplasmic reticulum and alleviated the inflammatory response by inhibiting the Erk1/2, p38, and NF-κB signaling pathway. Emodin suppressed the activation of hepatic stellate cells via inhibiting the expression of TGF-β1.
Paper: A Candidate Drug for Nonalcoholic Fatty Liver Disease: A Review of Pharmacological Activities of Polygoni Multiflori Radix. Mengting Zhou, et al. Biomed Res Int. 2020;2020:5462063. PMC7193283, F4
Pathway figure: Mechanism of emodin on improving NAFLD
